Ortholog: pleckstrin homology domain containing family A member 8
KEGG ortholog K08051
Symbol: PLEKHA8, FAPP2

[Functional classification]
KEGG Orthology (KO) > Brite Hierarchies > Protein families: genetic information processing > Membrane trafficking
Membrane trafficking > Endosome - Golgi transport > Others > Others

[Genes in model organisms]
Homo sapiens (human): PLEKHA8
Mus musculus (house mouse): Plekha8
Rattus norvegicus (rat): Plekha8
Danio rerio (zebrafish): plekha8

[Cross-references]
GO: 0070273

[References]
Godi A et al. FAPPs control Golgi-to-cell-surface membrane traffic by binding to ARF and PtdIns(4)P. Nat Cell Biol 6:393-404 (2004) doi:10.1038/ncb1119
